RHEA:12881: glucosylglycerol-phosphate synthase

Enzyme classification: EC 2.4.1.213, glucosylglycerol-phosphate synthase
Equation: ADP-alpha-D-glucose + sn-glycerol 3-phosphate = 2-O-(alpha-D-glucopyranosyl)-sn-glycerol 3-phosphate + ADP + H(+)
Left side:
- ADP-alpha-D-glucose [ADP α-D-glucoside(2−)]: CHEBI:57498; formula C16H23N5O15P2, charge -2; SMILES Nc1ncnc2c1ncn2[C@@H]1O[C@H](COP(=O)([O-])OP(=O)([O-])O[C@H]2O[C@H](CO)[C@@H](O)[C@H](O)[C@H]2O)[C@@H](O)[C@H]1O
- sn-glycerol 3-phosphate [sn-glycerol 3-phosphate(2−)]: CHEBI:57597; formula C3H7O6P, charge -2; SMILES O=P([O-])([O-])OC[C@H](O)CO
Right side:
- 2-O-(alpha-D-glucopyranosyl)-sn-glycerol 3-phosphate [2-O-(α-D-glucosyl)-sn-glycerol 3-phosphate(2−)]: CHEBI:87089; formula C9H17O11P, charge -2; SMILES O=P([O-])([O-])OC[C@@H](CO)O[C@H]1O[C@H](CO)[C@@H](O)[C@H](O)[C@H]1O
- ADP [ADP(3−)]: CHEBI:456216; formula C10H12N5O10P2, charge -3; SMILES Nc1ncnc2c1ncn2[C@@H]1O[C@H](COP(=O)([O-])OP(=O)([O-])[O-])[C@@H](O)[C@H]1O
- H(+) [hydron]: CHEBI:15378; formula H, charge 1; SMILES [H+]
Reaction SMILES (left to right): NC1=NC=NC2=C1N=CN2[C@@H]1O[C@H](COP(=O)([O-])OP(=O)([O-])O[C@H]2O[C@H](CO)[C@@H](O)[C@H](O)[C@H]2O)[C@@H](O)[C@H]1O.O=P([O-])([O-])OC[C@H](O)CO>>O=P([O-])([O-])OC[C@@H](CO)O[C@H]1O[C@H](CO)[C@@H](O)[C@H](O)[C@H]1O.NC1=NC=NC2=C1N=CN2[C@@H]1O[C@H](COP(=O)([O-])OP(=O)([O-])[O-])[C@@H](O)[C@H]1O.[H+]
Status: approved, chemically balanced.
Gene Ontology function: GO:0033828 glucosylglycerol-phosphate synthase activity
Cross-references: MetaCyc 2.4.1.213-RXN; KEGG R05328

Enzymes curated in Swiss-Prot (3 proteins, 3 organisms):
- Synechocystis sp. (strain ATCC 27184 / PCC 6803 / Kazusa): ggpS, Glucosylglycerol-phosphate synthase (P74258; experimental; PMID:9733686)
- Picosynechococcus sp. (strain ATCC 27264 / PCC 7002 / PR-6) (Agmenellum quadruplicatum): ggpS, Glucosylglycerol-phosphate synthase (O65979; by similarity)
- Pseudomonas anguilliseptica: ggpS, Glucosylglycerol-phosphate synthase (Q93JY3; by similarity)

Literature: PMID:9733686
